Enzyme: ARAF
Organism: Homo sapiens
Modification: phosphorylation
Protein name: Serine/threonine-protein kinase A-Raf

Substrates and sites (the sources may list a subunit or partner of the modifying enzyme):
BAD: Ser75 [HPRD, PhosphoSite, phosphoELM]; Ser99 [HPRD, PhosphoSite, phosphoELM]; Ser118 [HPRD, PhosphoSite, phosphoELM]
MAP2K1: Ser218 [HPRD, KEA, PhosphoSite, SIGNOR, phosphoELM; PMID 15466476, 7624324, 7731720, 7873542, 7936666, 8131746, 8157000, 8394352, 8621729, 94178255]; Ser222 [HPRD, KEA, PhosphoSite, SIGNOR, phosphoELM; PMID 15175348, 15466476, 7624324, 7731720, 8039496, 8131746, 8157000, 8394352, 8621729, 94178255]
NHERF2: Ser303 [PhosphoSite, SIGNOR; PMID 26310448]